Fast_Twitch (CellML model)

Publication: PMID 18080210

This cellML model is known to run in PCEnv (0.4), COR and JSim to to recreate the published results. The units have been checked and they are consistent in as much as they are known to be equivalent. This particular version of the CellML model represents fast twitch muscle.
Fixed the units such that the model now runs in JSIM without the programme having to carry out any unit modifications.

Component wal_environment
  values: C_m = 1 microF per cm2, gam = 4.8, R_a = 150 ohm cm2, tsi = 1e-06 centi metre, tsi2 = 0.0025 centi metre, tsi3 = 0.0005 centi metre, FF = 96485 C per mol, tau_K = 350 millisecond, tau_Na = 350 millisecond, f_T = 0.0032, tau_K2 = 21875 millisecond, tau_Na2 = 21875 millisecond, I_K_rest = 1.02 microA per cm2, I_Na_rest = -1.29 microA per cm2, alpha_h_bar = 0.0081 per millisecond, alpha_m_bar = 0.288 per millisecond per millivolt, alpha_n_bar = 0.0131 per millisecond per millivolt, beta_h_bar = 4.38 per millisecond, beta_m_bar = 1.38 per millisecond, beta_n_bar = 0.067 per millisecond, V_m = -46 millivolt, V_n = -40 millivolt, V_h = -45 millivolt, V_a = 70 millivolt, V_S_inf = -78 millivolt, V_h_K_inf = -40 millivolt, A_a = 150 millivolt, A_S_inf = 5.8 millivolt, A_h_K_inf = 7.5 millivolt, K_alpha_h = 14.7 millivolt, K_beta_h = 9 millivolt, K_alpha_m = 10 millivolt, K_alpha_n = 7 millivolt, K_beta_m = 18 millivolt, K_beta_n = 40 millivolt, RR = 8314.41 milliJ per degreeK per mol, TT = 293 degreeK, g_Cl_bar = 19.65 milliS per cm2, g_K_bar = 64.8 milliS per cm2, g_Na_bar = 804 milliS per cm2, G_K = 11.1 milliS per cm2, del = 0.4, K_K = 950 milliM2, K_S = 1 milliM2, K_m_K = 1 milliM, K_m_Na = 13 milliM, S_i = 10 milliM, J_NaK_bar = 0.00175 micro mol per cm2 per second, V_tau = 90 millivolt, vS = -79.0006 millivolt, vT = -79.0006 millivolt, K_t = 10.5759 milliM, K_i = 150.69 milliM, K_e = 6.87573 milliM, Na_i = 9.75389 milliM, Na_t = 142.892 milliM, Na_e = 147.572 milliM, eta_Cl = 0.1, eta_IR = 1, eta_DR = 0.45, eta_Na = 0.1, eta_NaK = 0.1, stim_start = 10 millisecond, stim_end = 85 millisecond, stim_period = 15 millisecond, stim_duration = 0.5 millisecond, stim_amplitude = 150 microA per cm2, theta = 1
  I_T = 1000 / 1 * (vS - vT) / R_a
  d(vS)/dtime = (-(I_ionic_s + I_T)) / C_m
  d(vT)/dtime = (-(I_ionic_t - I_T / gam)) / C_m
  I_ionic_s = I_Cl + I_IR + I_DR + I_Na + I_NaK + theta * (I_Ca + I_bCa + I_NaCa + I_pCa) + -I_HH
  I_ionic_t = I_Cl_t + I_IR_t + I_DR_t + I_Na_t + I_NaK_t + I_Ca_t + I_bCa_t + I_NaCa_t + I_pCa_t
  d(K_i)/dtime = 1 * ((-f_T) * (I_IR_t + I_DR_t + I_K_rest + (-2) * I_NaK_t) / (1000 / 1 * FF * tsi) - (I_IR + I_DR + I_K_rest + (-2) * I_NaK) / (1000 / 1 * FF * tsi2))
  d(K_t)/dtime = 1 * ((I_IR_t + I_DR_t + I_K_rest + (-2) * I_NaK_t) / (1000 / 1 * FF * tsi) - (K_t - K_e) / tau_K)
  d(K_e)/dtime = 1 * ((I_IR + I_DR + I_K_rest + (-2) * I_NaK) / (1000 / 1 * FF * tsi3) + (K_t - K_e) / tau_K2)
  d(Na_i)/dtime = (-f_T) * (I_Na_t + I_Na_rest + 3 * I_NaK_t) / (1000 / 1 * FF * tsi) - (I_Na + I_Na_rest + 3 * I_NaK) / (1000 / 1 * FF * tsi2)
  d(Na_t)/dtime = (I_Na_t + I_Na_rest + 3 * I_NaK_t) / (1000 / 1 * FF * tsi) - (Na_t - Na_e) / tau_Na
  d(Na_e)/dtime = (I_Na + I_Na_rest + 3 * I_NaK) / (1000 / 1 * FF * tsi3) + (Na_t - Na_e) / tau_Na2
  E_K = RR * TT / FF * ln(K_e / K_i)
  E_K_t = RR * TT / FF * ln(K_t / K_i)
  Cl_i = 156.5 / (5 + exp((-FF) * E_K / (RR * TT)))
  Cl_o = 156.5 - 5 * Cl_i
  Cl_i_t = 156.5 / (5 + exp((-FF) * E_K_t / (RR * TT)))
  Cl_o_t = 156.5 - 5 * Cl_i_t
  J_K = vS * (K_i - K_e * exp((-1) * FF * vS / (RR * TT))) / (1 - exp((-1) * FF * vS / (RR * TT)))
  J_K_t = vT * (K_i - K_t * exp((-1) * FF * vT / (RR * TT))) / (1 - exp((-1) * FF * vT / (RR * TT)))
  I_HH = {stim_amplitude if time >= stim_start and time <= stim_end and time - stim_start - floor((time - stim_start) / stim_period) * stim_period <= stim_duration; otherwise 0}
Component sarco_Cl_channel
  a = 1 / (1 + exp((vS - V_a) / A_a))
  J_Cl = vS * (Cl_i - Cl_o * exp(FF * vS / (RR * TT))) / (1 - exp(FF * vS / (RR * TT)))
  g_Cl = g_Cl_bar * a^4
  I_Cl = g_Cl * J_Cl / 45
Component sarco_IR_channel
  K_R = K_e * exp((-del) * E_K * FF / (RR * TT))
  g_IR_bar = G_K * K_R^2 / (K_K + K_R^2)
  y = 1 - (1 + K_S * (1 + K_R^2 / K_K) / (S_i^2 * exp(2 * (1 - del) * vS * FF / (RR * TT))))^(-1)
  g_IR = g_IR_bar * y
  Piecewise_Val = {1 if J_K > 0; otherwise 0}
  I_IR = g_IR * Piecewise_Val * J_K / 50
Component sarco_DR_channel
  values: n = 0.0108657, h_K = 0.993341
  alpha_n = alpha_n_bar * (vS - V_n) / (1 - exp((-(vS - V_n)) / K_alpha_n))
  beta_n = beta_n_bar * exp((-(vS - V_n)) / K_beta_n)
  h_K_inf = 1 / (1 + exp((vS - V_h_K_inf) / A_h_K_inf))
  tau_h_K = 1000 * exp((-(vS + 40)) / 25.75)
  d(n)/dtime = alpha_n * (1 - n) - beta_n * n
  d(h_K)/dtime = (h_K_inf - h_K) / tau_h_K
  g_DR = g_K_bar * n^4 * h_K
  I_DR = g_DR * J_K / 50
Component sarco_Na_channel
  values: m = 0.0404575, h = 0.455242, S = 0.540748
  alpha_h = alpha_h_bar * exp((-(vS - V_h)) / K_alpha_h)
  beta_h = beta_h_bar / (1 + exp((-(vS - V_h)) / K_beta_h))
  alpha_m = alpha_m_bar * (vS - V_m) / (1 - exp((-(vS - V_m)) / K_alpha_m))
  beta_m = beta_m_bar * exp((-(vS - V_m)) / K_beta_m)
  S_inf = 1 / (1 + exp((vS - V_S_inf) / A_S_inf))
  tau_S = 8571 / (0.2 + 5.65 * ((vS + V_tau) / 100)^2)
  J_Na = vS * (Na_i - Na_e * exp((-1) * FF * vS / (RR * TT))) / (1 - exp((-1) * FF * vS / (RR * TT)))
  d(m)/dtime = alpha_m * (1 - m) - beta_m * m
  d(h)/dtime = alpha_h * (1 - h) - beta_h * h
  d(S)/dtime = (S_inf - S) / tau_S
  g_Na = g_Na_bar * m^3 * h * S
  I_Na = g_Na * J_Na / 75
Component sarco_NaK_channel
  sig = 1 / 7 * (exp(Na_e / 67.3) - 1)
  f1 = (1 + 0.12 * exp((-0.1) * vS * FF / (RR * TT)) + 0.04 * sig * exp((-vS) * FF / (RR * TT)))^(-1)
  I_NaK_bar = FF * J_NaK_bar / ((1 + K_m_K / K_e)^2 * (1 + K_m_Na / Na_i)^3)
  I_NaK = I_NaK_bar * f1
Component sarco_Ca_channel
  values: g_Ca0 = 0.05 milliS per cm2, E_Ca = 50 millivolt, d = 0.00804834, S = 70 millivolt
  d_infinity = 1 / (1 + exp((-24.6 - vS) / 11.3))
  tau_d = 80 * 1 / cosh((-0.031) * (vS + 37.1))
  alpha_d = d_infinity / tau_d
  beta_d = (1 - d_infinity) / tau_d
  d(d)/dtime = alpha_d * (1 - d) - beta_d * d
  f_inf = 1 / (1 + exp((vS + S) / 7))
  g_Ca = 1.25 * g_Ca0 * vS * 1 / (exp(0.117 * vS) - 1)
  I_Ca = g_Ca * d^2 * f_inf * (vS - E_Ca)
Component sarco_Ca_background
  values: g_bca = 0 milliS per cm2
  I_bCa = g_bca * (vS - E_Ca)
Component sarco_Na_Ca_exchanger
  values: k_NaCa = 1e-05 microA per cm2, n_NaCa = 3, d_NaCa = 0, gamma = 0.2, Ca_o = 2 milliM
  I_NaCa = k_NaCa * (exp(gamma * (n_NaCa - 2) * vS * FF / (RR * TT)) * Na_i^n_NaCa * Ca_o - exp((gamma - 1) * (n_NaCa - 2) * vS * FF / (RR * TT)) * Na_e^n_NaCa * Ca_2 / 1000) / ((1 + d_NaCa * (Ca_2 / 1000 * Na_e^n_NaCa + Ca_o * Na_i^n_NaCa)) * (1 + Ca_2 / (1000 * 0.0069)))
Component sarco_Ca_pump
  values: i_CaP_max = 0.009509 microA per cm2, k_CaP = 0.0002 milliM
  I_pCa = i_CaP_max * Ca_2 / 1000 / (Ca_2 / 1000 + k_CaP)
Component t_Cl_channel
  a_t = 1 / (1 + exp((vT - V_a) / A_a))
  J_Cl_t = vT * (Cl_i_t - Cl_o_t * exp(FF * vT / (RR * TT))) / (1 - exp(FF * vT / (RR * TT)))
  g_Cl_t = g_Cl_bar * a_t^4
  I_Cl_t = 0 * eta_Cl * g_Cl_t * J_Cl_t / 45
Component t_IR_channel
  K_R_t = K_t * exp((-del) * E_K_t * FF / (RR * TT))
  g_IR_bar_t = G_K * K_R_t^2 / (K_K + K_R_t^2)
  y_t = 1 - (1 + K_S * (1 + K_R_t^2 / K_K) / (S_i^2 * exp(2 * (1 - del) * vT * FF / (RR * TT))))^(-1)
  g_IR_t = g_IR_bar_t * y_t
  I_IR_t = 0 * eta_IR * g_IR_t * J_K_t / 50
Component t_DR_channel
  values: n_t = 0.0108657, h_K_t = 0.994514
  alpha_n_t = alpha_n_bar * (vT - V_n) / (1 - exp((-(vT - V_n)) / K_alpha_n))
  beta_n_t = beta_n_bar * exp((-(vT - V_n)) / K_beta_n)
  h_K_inf_t = 1 / (1 + exp((vT - V_h_K_inf) / A_h_K_inf))
  tau_h_K_t = 1 * exp((-(vT + 40)) / 25.75)
  d(n_t)/dtime = alpha_n_t * (1 - n_t) - beta_n_t * n_t
  d(h_K_t)/dtime = (h_K_inf_t - h_K_t) / tau_h_K_t
  g_DR_t = g_K_bar * n_t^4 * h_K_t
  I_DR_t = 0 * eta_DR * g_DR_t * J_K_t / 50
Component t_Na_channel
  values: m_t = 0.0404575, h_t = 0.455242, S_t = 0.541026
  alpha_h_t = alpha_h_bar * exp((-(vT - V_h)) / K_alpha_h)
  beta_h_t = beta_h_bar / (1 + exp((-(vT - V_h)) / K_beta_h))
  alpha_m_t = alpha_m_bar * (vT - V_m) / (1 - exp((-(vT - V_m)) / K_alpha_m))
  beta_m_t = beta_m_bar * exp((-(vT - V_m)) / K_beta_m)
  S_inf_t = 1 / (1 + exp((vT - V_S_inf) / A_S_inf))
  tau_S_t = 8571 / (0.2 + 5.65 * ((vT + V_tau) / 100)^2)
  J_Na_t = vT * (Na_i - Na_t * exp((-1) * FF * vT / (RR * TT))) / (1 - exp((-1) * FF * vT / (RR * TT)))
  d(m_t)/dtime = alpha_m_t * (1 - m_t) - beta_m_t * m_t
  d(h_t)/dtime = alpha_h_t * (1 - h_t) - beta_h_t * h_t
  d(S_t)/dtime = (S_inf_t - S_t) / tau_S_t
  g_Na_t = g_Na_bar * m_t^3 * h_t * S_t
  I_Na_t = 0 * eta_Na * g_Na_t * J_Na_t / 75
Component t_NaK_channel
  sig_t = 1 / 7 * (exp(Na_t / 67.3) - 1)
  f1_t = (1 + 0.12 * exp((-0.1) * vT * FF / (RR * TT)) + 0.04 * sig_t * exp((-vT) * FF / (RR * TT)))^(-1)
  I_NaK_bar_t = FF * J_NaK_bar / ((1 + K_m_K / K_t)^2 * (1 + K_m_Na / Na_i)^3)
  I_NaK_t = 0 * eta_NaK * I_NaK_bar_t * f1_t
Component t_Ca_channel
  values: g_Ca0_t = 0.05 milliS per cm2, E_Ca = 50 millivolt, d_t = 0.00804834
  d_t_infinity = 1 / (1 + exp((-24.6 - vT) / 11.3))
  tau_d_t = 80 * 1 / cosh((-0.031) * (vT + 37.1))
  alpha_d_t = d_t_infinity / tau_d_t
  beta_d_t = (1 - d_t_infinity) / tau_d_t
  d(d_t)/dtime = alpha_d_t * (1 - d_t) - beta_d_t * d_t
  g_Ca_t = g_Ca0_t * vT * 1 / (exp(0.117 * vT) - 1)
  I_Ca_t = 0 * g_Ca_t * d_t^2 * (vT - E_Ca)
Component t_Ca_background
  values: g_bca_t = 0.00025 milliS per cm2
  I_bCa_t = 0 * g_bca_t * (vT - E_Ca)
Component t_Na_Ca_exchanger
  values: k_NaCa = 1e-05 microA per cm2, n_NaCa = 3, d_NaCa = 0, gamma = 0.2, Ca_o = 2 milliM
  I_NaCa_t = 0 * k_NaCa * (exp(gamma * (n_NaCa - 2) * vT * FF / (RR * TT)) * Na_i^n_NaCa * Ca_o - exp((gamma - 1) * (n_NaCa - 2) * vT * FF / (RR * TT)) * Na_e^n_NaCa * Ca_1 / 1000) / ((1 + d_NaCa * (Ca_1 / 1000 * Na_e^n_NaCa + Ca_o * Na_i^n_NaCa)) * (1 + Ca_1 / (1000 * 0.0069)))
Component t_Ca_pump
  values: i_CaP_max = 0.009509 microA per cm2, k_CaP = 0.0002 milliM
  I_pCa_t = 0 * i_CaP_max * Ca_1 / 1000 / (Ca_1 / 1000 + k_CaP)
Component sternrios
  values: O_0 = 1.7247e-06, O_1 = 6.50397e-06, O_2 = 9.19759e-06, O_3 = 5.78079e-06, O_4 = 1.36248e-06, k_L = 0.002 per millisecond, k_Lm = 1000 per millisecond, f = 0.2, alpha1 = 0.2 per millisecond, K = 4.5 millivolt, Vbar = -20 millivolt, C_0 = 0.862351, C_1 = 0.130079, C_2 = 0.00735807, C_3 = 0.000184985, C_4 = 1.74398e-06
  k_C = 0.5 * alpha1 * exp((vT - Vbar) / (8 * K))
  k_Cm = 0.5 * alpha1 * exp((Vbar - vT) / (8 * K))
  d(C_0)/dtime = (-k_L) * C_0 + k_Lm * O_0 + (-4) * k_C * C_0 + k_Cm * C_1
  d(O_0)/dtime = k_L * C_0 + (-k_Lm) * O_0 + (-4) * k_C * O_0 / f + f * k_Cm * O_1
  d(C_1)/dtime = 4 * k_C * C_0 + (-k_Cm) * C_1 + (-k_L) * C_1 / f + f * k_Lm * O_1 + (-3) * k_C * C_1 + 2 * k_Cm * C_2
  d(O_1)/dtime = k_L * C_1 / f + (-k_Lm) * f * O_1 + 4 * k_C * O_0 / f + (-f) * k_Cm * O_1 + (-3) * k_C * O_1 / f + 2 * f * k_Cm * O_2
  d(C_2)/dtime = 3 * k_C * C_1 + (-2) * k_Cm * C_2 + (-k_L) * C_2 / f^2 + f^2 * k_Lm * O_2 + (-2) * k_C * C_2 + 3 * k_Cm * C_3
  d(O_2)/dtime = 3 * k_C * O_1 / f + (-2) * f * k_Cm * O_2 + k_L * C_2 / f^2 + (-k_Lm) * f^2 * O_2 + (-2) * k_C * O_2 / f + 3 * f * k_Cm * O_3
  d(C_3)/dtime = 2 * k_C * C_2 + (-3) * k_Cm * C_3 + (-k_L) * C_3 / f^3 + k_Lm * f^3 * O_3 + (-k_C) * C_3 + 4 * k_Cm * C_4
  d(O_3)/dtime = k_L * C_3 / f^3 + (-k_Lm) * f^3 * O_3 + 2 * k_C * O_2 / f + (-3) * k_Cm * f * O_3 + (-k_C) * O_3 / f + 4 * f * k_Cm * O_4
  d(C_4)/dtime = k_C * C_3 + (-4) * k_Cm * C_4 + (-k_L) * C_4 / f^4 + k_Lm * f^4 * O_4
  d(O_4)/dtime = k_C * O_3 / f + (-4) * f * k_Cm * O_4 + k_L * C_4 / f^4 + (-k_Lm) * f^4 * O_4
Component razumova
  values: nu_SR = 4.875 micromolar per millisecond micrometre3, K_SR = 1 micromolar, L_e = 2e-05 micrometre3 per millisecond, tau_R = 0.75 micrometre3 per millisecond, tau_SR_R = 0.75 micrometre3 per millisecond, L_x = 1.1 micrometre, R_R = 0.5 micrometre, SR_fract = 0.05, k_T_on = 0.04425 per micromolar per millisecond, k_T_off = 0.115 per millisecond, T_tot = 140 micromolar, k_P_on = 0.0417 per micromolar per millisecond, k_P_off = 0.0005 per millisecond, P_tot = 1500 micromolar, k_Mg_on = 3.3e-05 per micromolar per millisecond, k_Mg_off = 0.003 per millisecond, k_Cs_on = 4e-06 per micromolar per millisecond, k_Cs_off = 0.005 per millisecond, Cs_tot = 31000 micromolar, k_CATP_on = 0.15 per micromolar per millisecond, k_CATP_off = 30 per millisecond, k_MATP_on = 0.0015 per micromolar per millisecond, k_MATP_off = 0.15 per millisecond, tau_ATP = 0.375 micrometre3 per millisecond, tau_Mg = 1.5 micrometre3 per millisecond, k_0_on = 0 per millisecond, k_0_off = 0.15 per millisecond, k_Ca_on = 0.15 per millisecond, k_Ca_off = 0.05 per millisecond, f_o = 1.5 per millisecond, f_p = 15 per millisecond, h_o = 0.24 per millisecond, h_p = 0.18 per millisecond, g_o = 0.12 per millisecond, b_p = 2.867e-05 per millisecond, k_p = 3.62e-06 micrometre3 per millisecond, A_p = 1 per milliM3 per millisecond, B_p = 0.0001 per milliM2 per millisecond, PP = 6 milliM2, Ca_1 = 0.313818 micromolar, Ca_SR1 = 201.459 micromolar, Ca_2 = 0.0717221 micromolar, Ca_SR2 = 201.889 micromolar, Ca_T_2 = 3.7354 micromolar, Ca_P1 = 1053.78 micromolar, Ca_P2 = 525.832 micromolar, Mg_P1 = 405.955 micromolar, Mg_P2 = 886.273 micromolar, Ca_Cs1 = 4302.68 micromolar, Ca_Cs2 = 4310.58 micromolar, Ca_ATP1 = 0.662944 micromolar, Ca_ATP2 = 0.287943 micromolar, Mg_ATP1 = 7212.85 micromolar, Mg_ATP2 = 7212.86 micromolar, ATP1 = 786.491 micromolar, ATP2 = 786.855 micromolar, Mg1 = 916.676 micromolar, Mg2 = 916.673 micromolar, Ca_CaT2 = 0.0540922 micromolar, D_0 = 0.0161081 micromolar, D_1 = 0.0214551 micromolar, D_2 = 0.0495875 micromolar, A_1 = 0.00492722 micromolar, A_2 = 0.00394178 micromolar, P = 0.0166815 milliM, P_SR = 0.0167117 milliM, P_C_SR = 4.74748e-320 milliM, i2 = 300 micrometre3 per millisecond
  V_o = 0.95 * L_x * pi * R_R^2
  V_1 = 0.01 * V_o
  V_2 = 0.99 * V_o
  V_SR = SR_fract * L_x * pi * R_R^2
  V_SR1 = 0.01 * V_SR
  V_SR2 = 0.99 * V_SR
  T_0 = T_tot + -Ca_T_2 + -Ca_CaT2 + -D_0 + -D_1 + -D_2 + -A_1 + -A_2
  d(Ca_1)/dtime = i2 * (O_0 + O_1 + O_2 + O_3 + O_4) * (Ca_SR1 - Ca_1) / V_1 - nu_SR * Ca_1 / (Ca_1 + K_SR) / V_1 + L_e * (Ca_SR1 - Ca_1) / V_1 + (-tau_R) * (Ca_1 - Ca_2) / V_1 + -(k_P_on * Ca_1 * (P_tot + -Ca_P1 + -Mg_P1) + (-k_P_off) * Ca_P1) + -(k_CATP_on * Ca_1 * ATP1 + (-k_CATP_off) * Ca_ATP1) + (I_Ca_t + I_bCa_t + I_pCa_t + (-2) * I_NaCa_t) / (FF * tsi)
  d(Ca_SR1)/dtime = (-i2) * (O_0 + O_1 + O_2 + O_3 + O_4) * (Ca_SR1 - Ca_1) / V_SR1 + nu_SR * Ca_1 / (Ca_1 + K_SR) / V_SR1 + (-L_e) * (Ca_SR1 - Ca_1) / V_SR1 + (-tau_SR_R) * (Ca_SR1 - Ca_SR2) / V_SR1 + -(k_Cs_on * Ca_SR1 * (Cs_tot - Ca_Cs1) + (-k_Cs_off) * Ca_Cs1)
  d(Ca_2)/dtime = (-nu_SR) * Ca_2 / (Ca_2 + K_SR) / V_2 + L_e * (Ca_SR2 + -Ca_2) / V_2 + tau_R * (Ca_1 - Ca_2) / V_2 + -(k_T_on * Ca_2 * T_0 + (-k_T_off) * Ca_T_2 + k_T_on * Ca_2 * Ca_T_2 + (-k_T_off) * Ca_CaT2 + k_T_on * Ca_2 * D_0 + (-k_T_off) * D_1 + k_T_on * Ca_2 * D_1 + (-k_T_off) * D_2) + -(k_P_on * Ca_2 * (P_tot + -Ca_P2 + -Mg_P2) + (-k_P_off) * Ca_P2) + -(k_CATP_on * Ca_2 * ATP2 + (-k_CATP_off) * Ca_ATP2) + (-f_T) * (I_Ca_t + I_bCa_t + I_pCa_t + (-2) * I_NaCa_t) / (FF * tsi) - (I_Ca + I_bCa + I_pCa + (-2) * I_NaCa) / (FF * tsi2)
  Piecewise_Val_1 = {1 if P_SR * 0.001 / 1 * Ca_SR2 - PP > 0; otherwise 0}
  Piecewise_Val_2 = {1 if PP - P_SR * 0.001 / 1 * Ca_SR2 > 0; otherwise 0}
  d(Ca_SR2)/dtime = nu_SR * Ca_2 / (Ca_2 + K_SR) / V_SR2 + (-L_e) * (Ca_SR2 + -Ca_2) / V_SR2 + tau_SR_R * (Ca_SR1 + -Ca_SR2) / V_SR2 + -(k_Cs_on * Ca_SR2 * (Cs_tot + -Ca_Cs2) + (-k_Cs_off) * Ca_Cs2) - 1000 / 1 * (A_p * (P_SR * 0.001 / 1 * Ca_SR2 - PP) * Piecewise_Val_1 * 0.001 / 1 * P_SR * Ca_SR2 - B_p * P_C_SR * (PP - P_SR * 0.001 / 1 * Ca_SR2) * Piecewise_Val_2)
  d(Ca_T_2)/dtime = k_T_on * Ca_2 * T_0 + (-k_T_off) * Ca_T_2 + (-k_T_on) * Ca_2 * Ca_T_2 + k_T_off * Ca_CaT2 + (-k_0_on) * Ca_T_2 + k_0_off * D_1
  d(Ca_P1)/dtime = k_P_on * Ca_1 * (P_tot + -Ca_P1 + -Mg_P1) + (-k_P_off) * Ca_P1
  d(Ca_P2)/dtime = k_P_on * Ca_2 * (P_tot + -Ca_P2 + -Mg_P2) + (-k_P_off) * Ca_P2
  d(Mg_P1)/dtime = k_Mg_on * (P_tot + -Ca_P1 + -Mg_P1) * Mg1 + (-k_Mg_off) * Mg_P1
  d(Mg_P2)/dtime = k_Mg_on * (P_tot + -Ca_P2 + -Mg_P2) * Mg2 + (-k_Mg_off) * Mg_P2
  d(Ca_Cs1)/dtime = k_Cs_on * Ca_SR1 * (Cs_tot + -Ca_Cs1) + (-k_Cs_off) * Ca_Cs1
  d(Ca_Cs2)/dtime = k_Cs_on * Ca_SR2 * (Cs_tot + -Ca_Cs2) + (-k_Cs_off) * Ca_Cs2
  d(Ca_ATP1)/dtime = k_CATP_on * Ca_1 * ATP1 + (-k_CATP_off) * Ca_ATP1 + (-tau_ATP) * (Ca_ATP1 + -Ca_ATP2) / V_1
  d(Ca_ATP2)/dtime = k_CATP_on * Ca_2 * ATP2 + (-k_CATP_off) * Ca_ATP2 + tau_ATP * (Ca_ATP1 + -Ca_ATP2) / V_2
  d(Mg_ATP1)/dtime = k_MATP_on * Mg1 * ATP1 + (-k_MATP_off) * Mg_ATP1 + (-tau_ATP) * (Mg_ATP1 + -Mg_ATP2) / V_1
  d(Mg_ATP2)/dtime = k_MATP_on * Mg2 * ATP2 + (-k_MATP_off) * Mg_ATP2 + tau_ATP * (Mg_ATP1 + -Mg_ATP2) / V_2
  d(ATP1)/dtime = -(k_CATP_on * Ca_1 * ATP1 + (-k_CATP_off) * Ca_ATP1) + -(k_MATP_on * Mg1 * ATP1 + (-k_MATP_off) * Mg_ATP1) + (-tau_ATP) * (ATP1 + -ATP2) / V_1
  d(ATP2)/dtime = -(k_CATP_on * Ca_2 * ATP2 + (-k_CATP_off) * Ca_ATP2) + -(k_MATP_on * Mg2 * ATP2 + (-k_MATP_off) * Mg_ATP2) + tau_ATP * (ATP1 + -ATP2) / V_2
  d(Mg1)/dtime = -(k_Mg_on * (P_tot + -Ca_P1 + -Mg_P1) * Mg1 + (-k_Mg_off) * Mg_P1) + -(k_MATP_on * Mg1 * ATP1 + (-k_MATP_off) * Mg_ATP1) + (-tau_Mg) * (Mg1 + -Mg2) / V_1
  d(Mg2)/dtime = -(k_Mg_on * (P_tot + -Ca_P2 + -Mg_P2) * Mg2 + (-k_Mg_off) * Mg_P2) + -(k_MATP_on * Mg2 * ATP2 + (-k_MATP_off) * Mg_ATP2) + tau_Mg * (Mg1 + -Mg2) / V_2
  d(Ca_CaT2)/dtime = k_T_on * Ca_2 * Ca_T_2 + (-k_T_off) * Ca_CaT2 + (-k_Ca_on) * Ca_CaT2 + k_Ca_off * D_2
  d(D_0)/dtime = (-k_T_on) * Ca_2 * D_0 + k_T_off * D_1 + k_0_on * T_0 + (-k_0_off) * D_0
  d(D_1)/dtime = k_T_on * Ca_2 * D_0 + (-k_T_off) * D_1 + k_0_on * Ca_T_2 + (-k_0_off) * D_1 + (-k_T_on) * Ca_2 * D_1 + k_T_off * D_2
  d(D_2)/dtime = k_T_on * Ca_2 * D_1 + (-k_T_off) * D_2 + k_Ca_on * Ca_CaT2 + (-k_Ca_off) * D_2 + (-f_o) * D_2 + f_p * A_1 + g_o * A_2
  d(A_1)/dtime = f_o * D_2 + (-f_p) * A_1 + h_p * A_2 + (-h_o) * A_1
  d(A_2)/dtime = (-h_p) * A_2 + h_o * A_1 + (-g_o) * A_2
  d(P)/dtime = 0.001 / 1 * (h_o * A_1 - h_p * A_2) + (-1) * b_p * P + (-1) * k_p * (P - P_SR) / V_2
  d(P_SR)/dtime = k_p * (P - P_SR) / V_SR2 - 1 * (A_p * (P_SR * 0.001 / 1 * Ca_SR2 - PP) * Piecewise_Val_1 * 0.001 / 1 * P_SR * Ca_SR2 - B_p * P_C_SR * (PP - P_SR * 0.001 / 1 * Ca_SR2) * Piecewise_Val_2)
  d(P_C_SR)/dtime = 1 * (A_p * (P_SR * 0.001 / 1 * Ca_SR2 - PP) * Piecewise_Val_1 * 0.001 / 1 * P_SR * Ca_SR2 - B_p * P_C_SR * (PP - P_SR * 0.001 / 1 * Ca_SR2) * Piecewise_Val_2)